Schematic diagram of the Hedgehog signaling pathway
Hedgehog signaling regulates E-cadherin expression for the maintenance of the actin cytoskeleton and tight junctions. Chang Xiao, et al. Am J Physiol Gastrointest Liver Physiol. 2010 Dec;299(6):G1252-G1265. PMC3006246, F1

Schematic diagram of the Hedgehog signaling pathway. Sonic Hedgehog (Shh) is synthesized as a 45-kDa precursor protein that undergoes cleavage to yield a 26-kDa carboxy-terminal fragment and a 19-kDa amino-terminal fragment. The 19-kDa fragment is further modified by membrane bound O-acyltransferase Skinny Hedgehog (Ski), which covalently links a molecule of palmitate to the 19-kDa fragment. In the absence of Shh, Ptch inhibits Smo. Binding of Shh to Ptch results in the removal of the inhibition of Ptch on Smo and enables the passage of the signaling cascade and the activation of transcription factor Gli. The Hedgehog signaling pathway was blocked by treating mouse nontumorigenic gastric epithelial (IMGE-5) cells with Smo inhibitor cyclopamine (1), anti-Shh 5E1 antibody (2), or knockdown of Ski by transducing Ski short hairpin RNA (shRNA) into IMGE-5 cells by using a lentiviral vector (3) to inhibit the synthesis of biologically active Shh protein secreted from IMGE-5.

Candidate Homo sapiens genes, from OCR of the figure and alias matching: SHH, PTCH1, IHH, GLI1, SKI, DHH
